iEC1356_Bl21DE3: Transport, Outer Membrane Porin (part 1 of 2)
Organism: Escherichia coli BL21(DE3)
278 reactions and 7 genes.
The model file names no subsystems; reactions are grouped by the subsystem or pathway that their identifiers have in BiGG, VMH, KEGG or MetaCyc, so a group may be only a fragment of its pathway.

reaction | equation | compartment | EC | gene rule | PMID
G3PGtex: Glycerophoglycerol transport via diffusion (extracellular to periplasm) | Glycerophosphoglycerol [extracellular space] ⇌ Glycerophosphoglycerol [periplasm] | several | - | ECD_RS01245 or ECD_RS04955 or ECD_RS07200 or ECD_RS11120 | -
MINCYCtex: Minocycline transport via diffusion (extracellular to periplasm) | Minocycline [extracellular space] ⇌ Minocycline [periplasm] | several | - | ECD_RS07200 or ECD_RS11120 or ECD_RS04955 or ECD_RS01245 | -
G3PItex: Glycero-3-phospho-1-inositol transport via diffusion (extracellular to periplasm) | Sn-Glycero-3-phospho-1-inositol [extracellular space] ⇌ Sn-Glycero-3-phospho-1-inositol [periplasm] | several | - | ECD_RS01245 or ECD_RS04955 or ECD_RS07200 or ECD_RS11120 | -
SBTtex: D-sorbitol transport via diffusion (extracellular to periplasm) | D-Sorbitol [extracellular space] ⇌ D-Sorbitol [periplasm] | several | - | ECD_RS01245 or ECD_RS04955 or ECD_RS07200 or ECD_RS11120 | -
G3PStex: Glycerophosphserine transport via diffusion (extracellular to periplasm) | Glycerophosphoserine [extracellular space] ⇌ Glycerophosphoserine [periplasm] | several | - | ECD_RS01245 or ECD_RS04955 or ECD_RS07200 or ECD_RS11120 | -
BTNtex: Biotin transport via diffusion (extracellular to periplasm) | Biotin [extracellular space] ⇌ Biotin [periplasm] | several | - | ECD_RS11120 or ECD_RS07200 or ECD_RS01245 or ECD_RS04955 | -
BUTSO3tex: Butanesulfonate transport via diffusion (extracellular to periplasm) | Butanesulfonate [extracellular space] ⇌ Butanesulfonate [periplasm] | several | - | ECD_RS01245 or ECD_RS04955 or ECD_RS07200 or ECD_RS11120 | -
BUTtex: Butyrate transport via diffusion (extracellular to periplasm) | Butyrate (n-C4:0) [extracellular space] ⇌ Butyrate (n-C4:0) [periplasm] | several | - | ECD_RS01245 or ECD_RS04955 or ECD_RS07200 or ECD_RS11120 | -
G6Ptex: Glucose 6-phosphate transport via diffusion (extracellular to periplasm) | D-Glucose 6-phosphate [extracellular space] ⇌ D-Glucose 6-phosphate [periplasm] | several | - | ECD_RS01245 or ECD_RS04955 or ECD_RS07200 or ECD_RS11120 | -
SELtex: Selenate transport via diffusion (extracellular to periplasm) | Selenate [extracellular space] ⇌ Selenate [periplasm] | several | - | ECD_RS07200 or ECD_RS04955 or ECD_RS11120 or ECD_RS01245 | -
GAL1Ptex: D-galactose 1-phosphate transport via diffusion (extracellular to periplasm) | Alpha-D-Galactose 1-phosphate [extracellular space] ⇌ Alpha-D-Galactose 1-phosphate [periplasm] | several | - | ECD_RS01245 or ECD_RS04955 or ECD_RS07200 or ECD_RS11120 | -
GALBDtex: Beta D-galactose transport via diffusion (extracellular to periplasm) | Beta D-Galactose [extracellular space] ⇌ Beta D-Galactose [periplasm] | several | - | ECD_RS01245 or ECD_RS04955 or ECD_RS07200 or ECD_RS11120 | -
CA2tex: Calcium (Ca+2) transport via diffusion (extracellular to periplasm) | Calcium [extracellular space] ⇌ Calcium [periplasm] | several | 3.6.3.8 | ECD_RS01245 or ECD_RS04955 or ECD_RS07200 or ECD_RS11120 | -
GALCTNLtex: L-galactonate transport via diffusion (extracellular to periplasm) | L-Galactonate [extracellular space] ⇌ L-Galactonate [periplasm] | several | - | ECD_RS11120 or ECD_RS07200 or ECD_RS04955 or ECD_RS01245 | -
GALCTNtex: D-galactonate transport via diffusion (extracellular to periplasm) | D-Galactonate [extracellular space] ⇌ D-Galactonate [periplasm] | several | - | ECD_RS01245 or ECD_RS04955 or ECD_RS07200 or ECD_RS11120 | -
CITtex: Citrate transport via diffusion (extracellular to periplasm) | Citrate [extracellular space] ⇌ Citrate [periplasm] | several | - | ECD_RS01245 or ECD_RS04955 or ECD_RS07200 or ECD_RS11120 | -
GLCNtex: D-gluconate transport via diffusion (extracellular to periplasm) | D-Gluconate [extracellular space] ⇌ D-Gluconate [periplasm] | several | - | ECD_RS01245 or ECD_RS04955 or ECD_RS07200 or ECD_RS11120 | -
MMETtex: S-methyl-L-methionine transport via diffusion (extracellular to periplasm) | S-Methyl-L-methionine [extracellular space] ⇌ S-Methyl-L-methionine [periplasm] | several | - | ECD_RS01245 or ECD_RS04955 or ECD_RS07200 or ECD_RS11120 | -
GALCTtex: D-galactarte transport via diffusion (extracellular to periplasm) | D-Galactarate [extracellular space] ⇌ D-Galactarate [periplasm] | several | - | ECD_RS01245 or ECD_RS04955 or ECD_RS07200 or ECD_RS11120 | -
SERtex: L-serine transport via diffusion (extracellular to periplasm) | L-Serine [extracellular space] ⇌ L-Serine [periplasm] | several | - | ECD_RS01245 or ECD_RS04955 or ECD_RS07200 or ECD_RS11120 | -
SUCRtex: Sucrose transport transport via diffusion (extracellular to periplasm) | Sucrose [extracellular space] ⇌ Sucrose [periplasm] | several | - | ECD_RS01245 or ECD_RS04955 or ECD_RS07200 or ECD_RS11120 | -
SULFACtex: Sulfoaceate transport via diffusion (extracellular to periplasm) | Sulfoacetate [extracellular space] ⇌ Sulfoacetate [periplasm] | several | - | ECD_RS07200 or ECD_RS11120 or ECD_RS01245 or ECD_RS04955 | -
GALTtex: Galactitol transport via diffusion (extracellular to periplasm) | Galactitol [extracellular space] ⇌ Galactitol [periplasm] | several | - | ECD_RS01245 or ECD_RS04955 or ECD_RS07200 or ECD_RS11120 | -
MNLtex: Mannitol transport via diffusion (extracellular to periplasm) | D-Mannitol [extracellular space] ⇌ D-Mannitol [periplasm] | several | - | ECD_RS01245 or ECD_RS04955 or ECD_RS07200 or ECD_RS11120 | -
GALURtex: D-galacturonate transport via diffusion (extracellular to periplasm) | D-Galacturonate [extracellular space] ⇌ D-Galacturonate [periplasm] | several | - | ECD_RS01245 or ECD_RS04955 or ECD_RS07200 or ECD_RS11120 | -
GLCRtex: D-glucarate transport via diffusion (extracellular to periplasm) | D-Glucarate [extracellular space] ⇌ D-Glucarate [periplasm] | several | - | ECD_RS01245 or ECD_RS04955 or ECD_RS07200 or ECD_RS11120 | -
GLCUR1Ptex: D-glucuronate 1-phosphate transport via diffusion (extracellular to periplasm) | D-Glucuronate 1-phosphate [extracellular space] ⇌ D-Glucuronate 1-phosphate [periplasm] | several | - | ECD_RS01245 or ECD_RS04955 or ECD_RS07200 or ECD_RS11120 | -
TARTRDtex: D-tartrate transport via diffusion (extracellular to periplasm) | D-tartrate [extracellular space] ⇌ D-tartrate [periplasm] | several | - | ECD_RS07200 or ECD_RS11120 or ECD_RS01245 or ECD_RS04955 | -
CD2tex: Cadmium (Cd+2) transport via diffusion (extracellular to periplasm) | Cadmium [extracellular space] ⇌ Cadmium [periplasm] | several | - | ECD_RS01245 or ECD_RS04955 or ECD_RS07200 or ECD_RS11120 | -
MNtex: Manganese (Mn+2) transport via diffusion (extracellular to periplasm) | Manganese [extracellular space] ⇌ Manganese [periplasm] | several | - | ECD_RS01245 or ECD_RS04955 or ECD_RS07200 or ECD_RS11120 | -
SKMtex: Shikimate transport via diffusion (extracellular to periplasm) | Shikimate [extracellular space] ⇌ Shikimate [periplasm] | several | - | ECD_RS01245 or ECD_RS04955 or ECD_RS07200 or ECD_RS11120 | -
GLCURtex: D-glucuronat transport via diffusion (extracellular to periplasm) | D-Glucuronate [extracellular space] ⇌ D-Glucuronate [periplasm] | several | - | ECD_RS01245 or ECD_RS04955 or ECD_RS07200 or ECD_RS11120 | -
TARTRtex: Tartrate transport via diffusion (extracellular to periplasm) | L-tartrate [extracellular space] ⇌ L-tartrate [periplasm] | several | - | ECD_RS01245 or ECD_RS04955 or ECD_RS07200 or ECD_RS11120 | -
GLCtex_copy1: Glucose transport via diffusion (extracellular to periplasm) | D-Glucose [extracellular space] ⇌ D-Glucose [periplasm] | several | - | ECD_RS01245 or ECD_RS04955 or ECD_RS07200 or ECD_RS11120 | -
CLtex: Chloride (Cl-1) transport via diffusion (extracellular to periplasm) | Chloride [extracellular space] ⇌ Chloride [periplasm] | several | - | ECD_RS01245 or ECD_RS04955 or ECD_RS07200 or ECD_RS11120 | -
GALtex: D-galactose transport via diffusion (extracellular to periplasm) | D-Galactose [extracellular space] ⇌ D-Galactose [periplasm] | several | - | ECD_RS01245 or ECD_RS04955 or ECD_RS07200 or ECD_RS11120 | -
SLNTtex: Selenite transport via diffusion (extracellular to periplasm) | Selenite [extracellular space] ⇌ Selenite [periplasm] | several | - | ECD_RS07200 or ECD_RS04955 or ECD_RS11120 or ECD_RS01245 | -
GAMAN6Ptex: D-glucosamine 6-phosphate transport via diffusion (extracellular to periplasm) | D-Glucosamine 6-phosphate [extracellular space] ⇌ D-Glucosamine 6-phosphate [periplasm] | several | - | ECD_RS01245 or ECD_RS04955 or ECD_RS07200 or ECD_RS11120 | -
NAtex: Sodium transport via diffusion (extracellular to periplasm) | Sodium [extracellular space] ⇌ Sodium [periplasm] | several | - | ECD_RS01245 or ECD_RS04955 or ECD_RS07200 or ECD_RS11120 | -
CMPtex: CMP transport via diffusion (extracellular to periplasm) | CMP [extracellular space] ⇌ CMP [periplasm] | several | - | ECD_RS01245 or ECD_RS04955 or ECD_RS07200 or ECD_RS11120 | -
MOBDtex: Molybdate transport via diffusion (extracellular to periplasm) | Molybdate [extracellular space] ⇌ Molybdate [periplasm] | several | - | ECD_RS01245 or ECD_RS04955 or ECD_RS07200 or ECD_RS11120 | -
GAMtex: D-glucosamine transport via diffusion (extracellular to periplasm) | D-Glucosamine [extracellular space] ⇌ D-Glucosamine [periplasm] | several | - | ECD_RS01245 or ECD_RS04955 or ECD_RS07200 or ECD_RS11120 | -
SO2tex: SO2 transport via diffusion (extracellular to periplasm) | Sulfur dioxide [extracellular space] ⇌ Sulfur dioxide [periplasm] | several | - | ECD_RS01245 or ECD_RS04955 or ECD_RS07200 or ECD_RS11120 | -
SO3tex: Sulfite transport via diffusion (extracellular to periplasm) | Sulfite [extracellular space] ⇌ Sulfite [periplasm] | several | - | ECD_RS01245 or ECD_RS04955 or ECD_RS07200 or ECD_RS11120 | -
CMtex: Chloramphenicol transport via diffusion (extracellular to periplasm) | Chloramphenicol [extracellular space] ⇌ Chloramphenicol [periplasm] | several | - | ECD_RS07200 or ECD_RS11120 or ECD_RS04955 or ECD_RS01245 | -
TAURtex: Taurine transport via diffusion (extracellular to periplasm) | Taurine [extracellular space] ⇌ Taurine [periplasm] | several | - | ECD_RS01245 or ECD_RS04955 or ECD_RS07200 or ECD_RS11120 | -
CO2tex: CO2 transport via diffusion (extracellular to periplasm) | CO2 [extracellular space] ⇌ CO2 [periplasm] | several | - | ECD_RS01245 or ECD_RS04955 or ECD_RS07200 or ECD_RS11120 | -
SO4tex: Sulfate transport via diffusion (extracellular to periplasm) | Sulfate [extracellular space] ⇌ Sulfate [periplasm] | several | - | ECD_RS01245 or ECD_RS04955 or ECD_RS07200 or ECD_RS11120 | -
GLNtex: L-glutamine transport via diffusion (extracellular to periplasm) | L-Glutamine [extracellular space] ⇌ L-Glutamine [periplasm] | several | - | ECD_RS01245 or ECD_RS04955 or ECD_RS07200 or ECD_RS11120 | -
TCYNTtex: Thiocyanate transport via diffusion (extracellular to periplasm) | Thiocyanate [extracellular space] ⇌ Thiocyanate [periplasm] | several | - | ECD_RS01245 or ECD_RS04955 or ECD_RS07200 or ECD_RS11120 | -
GBBTNtex: Gamma-butyrobetaine transport via diffusion (extracellular to periplasm) | Gamma-butyrobetaine [extracellular space] ⇌ Gamma-butyrobetaine [periplasm] | several | - | ECD_RS01245 or ECD_RS04955 or ECD_RS07200 or ECD_RS11120 | -
SPMDtex: Spermidine transport via diffusion (extracellular to periplasm) | Spermidine [extracellular space] ⇌ Spermidine [periplasm] | several | - | ECD_RS01245 or ECD_RS04955 or ECD_RS07200 or ECD_RS11120 | -
COBALT2tex: Cobalt (Co+2) transport via diffusion (extracellular to periplasm) | Co2+ [extracellular space] ⇌ Co2+ [periplasm] | several | - | ECD_RS01245 or ECD_RS04955 or ECD_RS07200 or ECD_RS11120 | -
NH4tex: Ammonia transport via diffusion (extracellular to periplasm) | Ammonium [extracellular space] ⇌ Ammonium [periplasm] | several | - | ECD_RS01245 or ECD_RS04955 or ECD_RS07200 or ECD_RS11120 | -
NI2tex: Nickel transport via diffusion (extracellular to periplasm) | Nickel [extracellular space] ⇌ Nickel [periplasm] | several | - | ECD_RS01245 or ECD_RS04955 or ECD_RS07200 or ECD_RS11120 | -
THMDtex: Thymidine transport via diffusion (extracellular to periplasm) | Thymidine [extracellular space] ⇌ Thymidine [periplasm] | several | - | ECD_RS01245 or ECD_RS04955 or ECD_RS07200 or ECD_RS11120 | -
12PPDRtex: (R)-Propane-1,2-diol transport via diffusion (extracellular to periplasm) | (R)-Propane-1,2-diol [extracellular space] ⇌ (R)-Propane-1,2-diol [periplasm] | several | - | ECD_RS01245 or ECD_RS04955 or ECD_RS07200 or ECD_RS11120 | -
CGLYtex: L-Cysteinylglycine transport via diffusion (extracellular to periplasm) | Cys Gly [extracellular space] ⇌ Cys Gly [periplasm] | several | - | ECD_RS01245 or ECD_RS04955 or ECD_RS07200 or ECD_RS11120 | -
GDPtex: GDP transport via diffusion (extracellular to periplasm) | GDP [extracellular space] ⇌ GDP [periplasm] | several | - | ECD_RS07200 or ECD_RS11120 or ECD_RS04955 or ECD_RS01245 | -
MSO3tex: Methanesulfonate transport via diffusion (extracellular to periplasm) | Methanesulfonate [extracellular space] ⇌ Methanesulfonate [periplasm] | several | - | ECD_RS01245 or ECD_RS04955 or ECD_RS07200 or ECD_RS11120 | -
CHLtex: Choline transport via diffusion (extracellular to periplasm) | Choline [extracellular space] ⇌ Choline [periplasm] | several | - | ECD_RS01245 or ECD_RS04955 or ECD_RS07200 or ECD_RS11120 | -
N2Otex: Nitrious oxide transport via diffusion (extracellular to periplasm) | Nitrous oxide [extracellular space] ⇌ Nitrous oxide [periplasm] | several | - | ECD_RS01245 or ECD_RS04955 or ECD_RS07200 or ECD_RS11120 | -
CHTBStex: Chitobiose transport via diffusion (extracellular to periplasm) | N,N'-diacetylchitobiose [extracellular space] ⇌ N,N'-diacetylchitobiose [periplasm] | several | - | ECD_RS11120 or ECD_RS04955 or ECD_RS07200 or ECD_RS01245 | -
THMtex: Thiamine transport via diffusion (extracellular to periplasm) | Thiamin [extracellular space] ⇌ Thiamin [periplasm] | several | - | ECD_RS01245 or ECD_RS04955 or ECD_RS07200 or ECD_RS11120 | -
12PPDStex: (S)-Propane-1,2-diol transport via diffusion (extracellular to periplasm) | (S)-Propane-1,2-diol [extracellular space] ⇌ (S)-Propane-1,2-diol [periplasm] | several | - | ECD_RS01245 or ECD_RS04955 or ECD_RS07200 or ECD_RS11120 | -
GLUtex: L-glutamate transport via diffusion (extracellular to periplasm) | L-Glutamate [extracellular space] ⇌ L-Glutamate [periplasm] | several | - | ECD_RS01245 or ECD_RS04955 or ECD_RS07200 or ECD_RS11120 | -
NMNtex: NMN transport via diffusion (extracellular to periplasm) | NMN [extracellular space] ⇌ NMN [periplasm] | several | - | ECD_RS01245 or ECD_RS04955 or ECD_RS07200 or ECD_RS11120 | -
SUCCtex: Succinate transport via diffusion (extracellular to periplasm) | Succinate [extracellular space] ⇌ Succinate [periplasm] | several | - | ECD_RS01245 or ECD_RS04955 or ECD_RS07200 or ECD_RS11120 | -
NACtex: Nicotinic acid transport via diffusion (extracellular to periplasm) | Nicotinate [extracellular space] ⇌ Nicotinate [periplasm] | several | - | ECD_RS01245 or ECD_RS04955 or ECD_RS07200 or ECD_RS11120 | -
23CAMPtex: 23cAMP transport via diffusion (extracellular to periplasm) | 2',3'-Cyclic AMP [extracellular space] ⇌ 2',3'-Cyclic AMP [periplasm] | several | - | ECD_RS01245 or ECD_RS04955 or ECD_RS07200 or ECD_RS11120 | -
23CCMPtex: 23cCMP transport via diffusion (extracellular to periplasm) | 2',3'-Cyclic CMP [extracellular space] ⇌ 2',3'-Cyclic CMP [periplasm] | several | - | ECD_RS01245 or ECD_RS04955 or ECD_RS07200 or ECD_RS11120 | -
23CGMPtex: 23cGMP transport via diffusion (extracellular to periplasm) | 2',3'-Cyclic GMP [extracellular space] ⇌ 2',3'-Cyclic GMP [periplasm] | several | - | ECD_RS01245 or ECD_RS04955 or ECD_RS07200 or ECD_RS11120 | -
NOtex: Nitric oxide transport via diffusion (extracellular to periplasm) | Nitric oxide [extracellular space] ⇌ Nitric oxide [periplasm] | several | - | ECD_RS01245 or ECD_RS04955 or ECD_RS07200 or ECD_RS11120 | -
23CUMPtex: 23cUMP transport via diffusion (extracellular to periplasm) | 2',3'-Cyclic UMP [extracellular space] ⇌ 2',3'-Cyclic UMP [periplasm] | several | - | ECD_RS01245 or ECD_RS04955 or ECD_RS07200 or ECD_RS11120 | -
GLYALDtex: Glyceraldehyde transport via diffusion (extracellular to periplasm) | D-Glyceraldehyde [extracellular space] ⇌ D-Glyceraldehyde [periplasm] | several | - | ECD_RS01245 or ECD_RS04955 or ECD_RS07200 or ECD_RS11120 | -
THYMtex: Thymine transport via diffusion (extracellular to periplasm) | Thymine [extracellular space] ⇌ Thymine [periplasm] | several | - | ECD_RS04955 or ECD_RS07200 or ECD_RS11120 or ECD_RS01245 | -
TMAOtex: Trimethylamine N-oxide transport via diffusion (extracellular to periplasm) | Trimethylamine N-oxide [extracellular space] ⇌ Trimethylamine N-oxide [periplasm] | several | - | ECD_RS01245 or ECD_RS04955 or ECD_RS07200 or ECD_RS11120 | -
CSNtex: Cytosine transport via diffusion (extracellular to periplasm) | Cytosine [extracellular space] ⇌ Cytosine [periplasm] | several | - | ECD_RS01245 or ECD_RS04955 or ECD_RS07200 or ECD_RS11120 | -
TMAtex: Trimethylamine transport via diffusion (extracellular to periplasm) | Trimethylamine [extracellular space] ⇌ Trimethylamine [periplasm] | several | - | ECD_RS01245 or ECD_RS04955 or ECD_RS07200 or ECD_RS11120 | -
23DAPPAtex: 2,3-diaminopropionate transport via diffusion | 2,3-diaminopropionate [extracellular space] ⇌ 2,3-diaminopropionate [periplasm] | several | - | ECD_RS01245 or ECD_RS04955 or ECD_RS07200 or ECD_RS11120 | -
GLYBtex: Glycine betaine transport via diffusion (extracellular to periplasm) | Glycine betaine [extracellular space] ⇌ Glycine betaine [periplasm] | several | - | ECD_RS01245 or ECD_RS04955 or ECD_RS07200 or ECD_RS11120 | -
GLYC2Ptex: Glycerol-2-phosphate transport via diffusion (extracellular to periplasm) | Glycerol 2-phosphate [extracellular space] ⇌ Glycerol 2-phosphate [periplasm] | several | - | ECD_RS11120 or ECD_RS01245 or ECD_RS04955 or ECD_RS07200 | -
NO2tex: Nitrite transport via diffusion (extracellular to periplasm) | Nitrite [extracellular space] ⇌ Nitrite [periplasm] | several | - | ECD_RS01245 or ECD_RS04955 or ECD_RS07200 or ECD_RS11120 | -
THRtex: L-threonine transport via diffusion (extracellular to periplasm) | L-Threonine [extracellular space] ⇌ L-Threonine [periplasm] | several | - | ECD_RS01245 or ECD_RS04955 or ECD_RS07200 or ECD_RS11120 | -
GLYCLTtex: Glycolate transport via diffusion (extracellular to periplasm) | Glycolate [extracellular space] ⇌ Glycolate [periplasm] | several | - | ECD_RS01245 or ECD_RS04955 or ECD_RS07200 or ECD_RS11120 | -
GLYCtex: Glycerol transport via diffusion (extracellular to periplasm) | Glycerol [extracellular space] ⇌ Glycerol [periplasm] | several | - | ECD_RS01245 or ECD_RS04955 or ECD_RS07200 or ECD_RS11120 | -
CU2tex: Copper (Cu+2) transport via diffusion (extracellular to periplasm) | Copper [extracellular space] ⇌ Copper [periplasm] | several | - | ECD_RS11120 or ECD_RS01245 or ECD_RS04955 or ECD_RS07200 | -
26DAHtex: Meso-2,6-Diaminoheptanedioate transport via diffusion (extracellular to periplasm) | Meso-2,6-Diaminoheptanedioate [extracellular space] ⇌ Meso-2,6-Diaminoheptanedioate [periplasm] | several | - | ECD_RS01245 or ECD_RS04955 or ECD_RS07200 or ECD_RS11120 | -
CRNDtex: D-carnitine transport via diffusion (extracellular to periplasm) | D-Carnitine [extracellular space] ⇌ D-Carnitine [periplasm] | several | - | ECD_RS07200 or ECD_RS11120 or ECD_RS04955 or ECD_RS01245 | -
GLYC3Ptex: Glycerol-3-phosphate transport via diffusion (extracellular to periplasm) | Glycerol 3-phosphate [extracellular space] ⇌ Glycerol 3-phosphate [periplasm] | several | - | ECD_RS01245 or ECD_RS04955 or ECD_RS07200 or ECD_RS11120 | -
CUtex: Copper (Cu+1) transport via diffusion (extracellular to periplasm) | Cu+ [extracellular space] ⇌ Cu+ [periplasm] | several | - | ECD_RS01245 or ECD_RS04955 or ECD_RS07200 or ECD_RS11120 | -
GLYtex: Glycine transport via diffusion (extracellular to periplasm) | Glycine [extracellular space] ⇌ Glycine [periplasm] | several | - | ECD_RS01245 or ECD_RS04955 or ECD_RS07200 or ECD_RS11120 | -
TREtex: Trehalose transport via diffusion (extracellular to periplasm) | Trehalose [extracellular space] ⇌ Trehalose [periplasm] | several | - | ECD_RS01245 or ECD_RS04955 or ECD_RS07200 or ECD_RS11120 | -
GLYCAtex: D-glycerate transport via diffusion (extracellular to periplasm) | (R)-Glycerate [extracellular space] ⇌ (R)-Glycerate [periplasm] | several | - | ECD_RS01245 or ECD_RS04955 or ECD_RS07200 or ECD_RS11120 | -
NO3tex: Nitrate transport via diffusion (extracellular to periplasm) | Nitrate [extracellular space] ⇌ Nitrate [periplasm] | several | - | ECD_RS07200 or ECD_RS01245 or ECD_RS04955 or ECD_RS11120 | -
CRNtex: L-carnitine transport via diffusion (extracellular to periplasm) | L-Carnitine [extracellular space] ⇌ L-Carnitine [periplasm] | several | - | ECD_RS01245 or ECD_RS04955 or ECD_RS07200 or ECD_RS11120 | -
CYANtex: Cyanide transport via diffusion (extracellular to periplasm) | Hydrogen cyanide [extracellular space] ⇌ Hydrogen cyanide [periplasm] | several | - | ECD_RS01245 or ECD_RS04955 or ECD_RS07200 or ECD_RS11120 | -
CYNTtex: Cyanate transport via diffusion (extracellular to periplasm) | Cyanate [extracellular space] ⇌ Cyanate [periplasm] | several | - | ECD_RS01245 or ECD_RS04955 or ECD_RS07200 or ECD_RS11120 | -
TRPtex: L-tryptophan transport via diffusion (extracellular to periplasm) | L-Tryptophan [extracellular space] ⇌ L-Tryptophan [periplasm] | several | - | ECD_RS01245 or ECD_RS04955 or ECD_RS07200 or ECD_RS11120 | -
GMPtex: GMP transport via diffusion (extracellular to periplasm) | GMP [extracellular space] ⇌ GMP [periplasm] | several | - | ECD_RS07200 or ECD_RS11120 or ECD_RS01245 or ECD_RS04955 | -
CYSDtex: D-cysteine transport via diffusion (extracellular to periplasm) | D-Cysteine [extracellular space] ⇌ D-Cysteine [periplasm] | several | - | ECD_RS01245 or ECD_RS04955 or ECD_RS07200 or ECD_RS11120 | -
TSULtex: Thiosulfate transport via diffusion (extracellular to periplasm) | Thiosulfate [extracellular space] ⇌ Thiosulfate [periplasm] | several | - | ECD_RS01245 or ECD_RS04955 or ECD_RS07200 or ECD_RS11120 | -
TTRCYCtex: Tetracycline transport via diffusion (extracellular to periplasm) | Tetracycline [extracellular space] ⇌ Tetracycline [periplasm] | several | - | ECD_RS07200 or ECD_RS11120 or ECD_RS04955 or ECD_RS01245 | -
TUNGStex: Tungstate transport via diffusion (extracellular to periplasm) | Tungstate [extracellular space] ⇌ Tungstate [periplasm] | several | - | ECD_RS11120 or ECD_RS07200 or ECD_RS01245 or ECD_RS04955 | -
DAPtex: 1,5-Diaminopentane transport via diffusion (extracellular to periplasm) | 1,5-Diaminopentane [extracellular space] ⇌ 1,5-Diaminopentane [periplasm] | several | - | ECD_RS01245 or ECD_RS04955 or ECD_RS07200 or ECD_RS11120 | -
UDPGLCURtex: UDP-D-glucuronate transport via diffusion (extracellular to periplasm) | UDP-D-glucuronate [extracellular space] ⇌ UDP-D-glucuronate [periplasm] | several | - | ECD_RS01245 or ECD_RS04955 or ECD_RS07200 or ECD_RS11120 | -
UDPGtex: UDPglucose transport via diffusion (extracellular to periplasm) | UDPglucose [extracellular space] ⇌ UDPglucose [periplasm] | several | - | ECD_RS01245 or ECD_RS04955 or ECD_RS07200 or ECD_RS11120 | -
CYStex: L-cysteine transport via diffusion (extracellular to periplasm) | L-Cysteine [extracellular space] ⇌ L-Cysteine [periplasm] | several | - | ECD_RS01245 or ECD_RS04955 or ECD_RS07200 or ECD_RS11120 | -
H2O2tex: Hydrogen peroxide transport via diffusion (external) | Hydrogen peroxide [extracellular space] ⇌ Hydrogen peroxide [periplasm] | several | - | ECD_RS01245 or ECD_RS04955 or ECD_RS07200 or ECD_RS11120 | -
TYMtex: Tyramine transport via diffusion (extracellular to periplasm) | Tyramine [extracellular space] ⇌ Tyramine [periplasm] | several | - | ECD_RS01245 or ECD_RS04955 or ECD_RS07200 or ECD_RS11120 | -
34dhpactex: Dihydroxyphenylacetaldehyde transport via diffusion (extracellular to periplasm) | 3,4-Dihydroxyphenylacetaldehyde [extracellular space] ⇌ 3,4-Dihydroxyphenylacetaldehyde [periplasm] | several | - | ECD_RS01245 or ECD_RS04955 or ECD_RS07200 or ECD_RS11120 | -
3AMPtex: 3AMP transport via diffusion (extracellular to periplasm) | 3 AMP [extracellular space] ⇌ 3 AMP [periplasm] | several | - | ECD_RS01245 or ECD_RS04955 or ECD_RS07200 or ECD_RS11120 | -
H2Stex: H2s transport via diffusion (extracellular to periplasm) | Hydrogen sulfide [extracellular space] ⇌ Hydrogen sulfide [periplasm] | several | - | ECD_RS01245 or ECD_RS04955 or ECD_RS07200 or ECD_RS11120 | -
H2tex: Hydrogen transport via diffusion (extracellular to periplasm) | Hydrogen [extracellular space] ⇌ Hydrogen [periplasm] | several | - | ECD_RS01245 or ECD_RS04955 or ECD_RS07200 or ECD_RS11120 | -
DCAtex: Decanoate transport via diffusion (extracellular to periplasm) | Decanoate (n-C10:0) [extracellular space] ⇌ Decanoate (n-C10:0) [periplasm] | several | - | ECD_RS01245 or ECD_RS04955 or ECD_RS07200 or ECD_RS11120 | -
3CMPtex: 3CMP transport via diffusion (extracellular to periplasm) | 3 CMP [extracellular space] ⇌ 3 CMP [periplasm] | several | - | ECD_RS01245 or ECD_RS04955 or ECD_RS07200 or ECD_RS11120 | -
3GMPtex: 3GMP transport via diffusion (extracellular to periplasm) | Guanosine 3 phosphate [extracellular space] ⇌ Guanosine 3 phosphate [periplasm] | several | - | ECD_RS04955 or ECD_RS07200 or ECD_RS11120 or ECD_RS01245 | -
DCMPtex: DCMP transport via diffusion (extracellular to periplasm) | DCMP [extracellular space] ⇌ DCMP [periplasm] | several | - | ECD_RS01245 or ECD_RS04955 or ECD_RS07200 or ECD_RS11120 | -
UMPtex: UMP transport via diffusion (extracellular to periplasm) | UMP [extracellular space] ⇌ UMP [periplasm] | several | - | ECD_RS04955 or ECD_RS07200 or ECD_RS11120 or ECD_RS01245 | -
ORNtex: Ornithine transport via diffusion (extracellular to periplasm) | Ornithine [extracellular space] ⇌ Ornithine [periplasm] | several | - | ECD_RS01245 or ECD_RS04955 or ECD_RS07200 or ECD_RS11120 | -
TYRPtex: Phopho-L-tyrosine transport via diffusion (extracellular to periplasm) | Phosphotyrosine [extracellular space] ⇌ Phosphotyrosine [periplasm] | several | - | ECD_RS11120 or ECD_RS01245 or ECD_RS04955 or ECD_RS07200 | -
TYRtex: L-tyrosine transport via diffusion (extracellular to periplasm) | L-Tyrosine [extracellular space] ⇌ L-Tyrosine [periplasm] | several | - | ECD_RS01245 or ECD_RS04955 or ECD_RS07200 or ECD_RS11120 | -
CYTDtex: Cytidine transport via diffusion (extracellular to periplasm) | Cytidine [extracellular space] ⇌ Cytidine [periplasm] | several | - | ECD_RS01245 or ECD_RS04955 or ECD_RS07200 or ECD_RS11120 | -
GSNtex: Guanosine transport via diffusion (extracellular to periplasm) | Guanosine [extracellular space] ⇌ Guanosine [periplasm] | several | - | ECD_RS01245 or ECD_RS04955 or ECD_RS07200 or ECD_RS11120 | -
D_LACtex: D-lactate transport via diffusion (extracellular to periplasm) | D-Lactate [extracellular space] ⇌ D-Lactate [periplasm] | several | - | ECD_RS01245 or ECD_RS04955 or ECD_RS07200 or ECD_RS11120 | -
GTHOXtex: Glutathione (ox) transport via diffusion (extracellular to periplasm) | Oxidized glutathione [extracellular space] ⇌ Oxidized glutathione [periplasm] | several | - | ECD_RS01245 or ECD_RS04955 or ECD_RS07200 or ECD_RS11120 | -
OROTtex: Orotate transport via diffusion (extracellular to periplasm) | Orotate [extracellular space] ⇌ Orotate [periplasm] | several | - | ECD_RS11120 or ECD_RS07200 or ECD_RS04955 or ECD_RS01245 | -
3PEPTtex: LalaDgluMdap (tripeptide) transport via diffusion (extracellular to periplasm) | L-alanine-D-glutamate-meso-2,6-diaminoheptanedioate [extracellular space] ⇌ L-alanine-D-glutamate-meso-2,6-diaminoheptanedioate [periplasm] | several | - | ECD_RS01245 or ECD_RS04955 or ECD_RS07200 or ECD_RS11120 | -
3UMPtex: 3UMP transport via diffusion (extracellular to periplasm) | 3 UMP [extracellular space] ⇌ 3 UMP [periplasm] | several | - | ECD_RS01245 or ECD_RS04955 or ECD_RS07200 or ECD_RS11120 | -
DDGLCNtex: 2-dehydro-3-deoxy-D-gluconate transport via diffusion (extracellular to periplasm) | 2-Dehydro-3-deoxy-D-gluconate [extracellular space] ⇌ 2-Dehydro-3-deoxy-D-gluconate [periplasm] | several | - | ECD_RS04955 or ECD_RS07200 or ECD_RS11120 or ECD_RS01245 | -
4HOXPACDtex: 4-hydroxyphenylacetaldehyde transport via diffusion (extracellular to periplasm) | 4-Hydroxyphenylacetaldehyde [extracellular space] ⇌ 4-Hydroxyphenylacetaldehyde [periplasm] | several | - | ECD_RS01245 or ECD_RS04955 or ECD_RS07200 or ECD_RS11120 | -
HCINNMtex: 3-hydroxycinnamic acid transport via diffusion (extracellular to periplasm) | 3-hydroxycinnamic acid [extracellular space] ⇌ 3-hydroxycinnamic acid [periplasm] | several | - | ECD_RS01245 or ECD_RS04955 or ECD_RS07200 or ECD_RS11120 | -
URAtex: Uracil transport via diffusion (extracellular to periplasm) | Uracil [extracellular space] ⇌ Uracil [periplasm] | several | - | ECD_RS01245 or ECD_RS04955 or ECD_RS07200 or ECD_RS11120 | -
DGMPtex: DGMP transport via diffusion (extracellular to periplasm) | DGMP [extracellular space] ⇌ DGMP [periplasm] | several | - | ECD_RS01245 or ECD_RS04955 or ECD_RS07200 or ECD_RS11120 | -
METtex: L-methionine transport via diffusion (extracellular to periplasm) | L-Methionine [extracellular space] ⇌ L-Methionine [periplasm] | several | - | ECD_RS01245 or ECD_RS04955 or ECD_RS07200 or ECD_RS11120 | -
UACGAMtex: UDP-N-acetyl-D-glucosamine transport via diffusion (extracellular to periplasm) | UDP-N-acetyl-D-glucosamine [extracellular space] ⇌ UDP-N-acetyl-D-glucosamine [periplasm] | several | - | ECD_RS01245 or ECD_RS04955 or ECD_RS07200 or ECD_RS11120 | -
O2Stex: Superoxide anion transport via diffusion (extracellular to periplasm) | Superoxide anion [extracellular space] ⇌ Superoxide anion [periplasm] | several | - | ECD_RS07200 or ECD_RS11120 or ECD_RS01245 or ECD_RS04955 | -
4PEPTtex: LalaDgluMdapDala (pentapeptide) transport via diffusion (extracellular to periplasm) | L-alanine-D-glutamate-meso-2,6-diaminoheptanedioate-D-alanine [extracellular space] ⇌ L-alanine-D-glutamate-meso-2,6-diaminoheptanedioate-D-alanine [periplasm] | several | - | ECD_RS01245 or ECD_RS04955 or ECD_RS07200 or ECD_RS11120 | -
O2tex: Oxygen transport via diffusion (extracellular to periplasm) | O2 [extracellular space] ⇌ O2 [periplasm] | several | - | ECD_RS01245 or ECD_RS04955 or ECD_RS07200 or ECD_RS11120 | -
GTHRDtex: Glutathione transport via diffusion (extracellular to periplasm) | Reduced glutathione [extracellular space] ⇌ Reduced glutathione [periplasm] | several | - | ECD_RS01245 or ECD_RS04955 or ECD_RS07200 or ECD_RS11120 | -